(Gal)1 (GlcNAc)1 (LFuc)1 (Man)1
KEGG glycan G00631

Properties:
* Mass: 691.6
* Composition: (Gal)1 (GlcNAc)1 (LFuc)1 (Man)1

References:
* Chai W et al. High prevalence of 2-mono- and 2,6-di-substituted manol-terminating sequences among O-glycans released from brain glycopeptides by reductive alkaline hydrolysis. Eur J Biochem 263:879-88 (1999) PMID:10469154
* Kogelberg H et al. NMR studies of mannitol-terminating oligosaccharides derived by reductive alkaline hydrolysis from brain glycoproteins. Carbohydr Res 331:393-401 (2001) PMID:11398981
